FMN - Streptococcaceae
Streptococcaceae, RegPrecise 3

Biological process: Riboflavin biosynthesis
Effector: Flavin mononucleotide
Regulator family: RF00050
Regulator type: RNA regulatory element
Genomes: Streptococcus pyogenes M1 GAS (2 genes); Streptococcus pneumoniae TIGR4 (6 genes); Streptococcus agalactiae 2603V/R (6 genes); Streptococcus mutans UA159 (2 genes); Streptococcus uberis 0140J (2 genes); Lactococcus lactis subsp. cremoris SK11 (1 genes); Lactococcus lactis subsp. lactis Il1403 (5 genes); Streptococcus thermophilus CNRZ1066 (2 genes); Streptococcus mitis B6 (2 genes); Streptococcus sanguinis SK36 (2 genes); Streptococcus suis 05ZYH33 (1 genes); Streptococcus gordonii str. Challis substr. CH1 (2 genes); Streptococcus dysgalactiae subsp. equisimilis GGS_124 (2 genes); Streptococcus equi subsp. zooepidemicus MGCS10565 (2 genes); Streptococcus gallolyticus UCN34 (5 genes)

Regulated gene orthologs, most conserved first:
- ribU (Substrate-specific component RibU of riboflavin ECF transporter): 15 of 15 genomes (SPy0373, SP_0488, SAG1403, SMU.1703c, SUB0410, LACR_1395, L106755, str0268, smi_1807, SSA_1773, SSU05_1696, SGO_1664, SDEG_0423, Sez_1631, GALLO_1792)
- SP_0489 (Membrane-associated phospholipid phosphatase): 11 of 15 genomes (SPy0374, SP_0489, SAG1402, SMU.1702c, SUB0411, str0269, smi_1806, SSA_1772, SGO_1663, SDEG_0424, Sez_1630)
- ribD (Diaminohydroxyphosphoribosylaminopyrimidine deaminase (EC 3.5.4.26) / 5-amino-6-(5-phosphoribosylamino)uracil reductase (EC 1.1.1.193)): 4 of 15 genomes (SP_0178, SAG0746, L0163, GALLO_0692)
- ribE (Riboflavin synthase alpha chain (EC 2.5.1.9)): 4 of 15 genomes (SP_0177, SAG0747, L0164, GALLO_0693)
- ribBA (3,4-dihydroxy-2-butanone 4-phosphate synthase / GTP cyclohydrolase II (EC 3.5.4.25)): 4 of 15 genomes (SP_0176, SAG0748, L0165, GALLO_0694)
- ribH (6,7-dimethyl-8-ribityllumazine synthase (EC 2.5.1.9)): 4 of 15 genomes (SP_0175, SAG0749, L0166, GALLO_0695)
